Type: chemical
Organism: Homo sapiens

Targets:
[this chemical] up-regulates the activity of ADRB1 by chemical activation. PMID 20590599
[this chemical] up-regulates the activity of ADRB2 by chemical activation. PMID 20590599

Regulator: procaterol
Identifier: CHEBI:135209